STOP signal
Atlas of Inflammation Resolution. Organism: Homo sapiens.

Steps:
- TNF [secreted] activates p38mapk cascade (PMID 15845648)
- p38mapk cascade may inhibit neutrophil extravasation (PMID 15845648)
- NO [endothelialcell] => NO [secreted] (transport)
- NO [secreted] may activate PRKG1 [platelets] (PMID 11433215, 22234696)
- PRKG1 [platelets] may activate GUCY1 [platelets] (PMID 11433215)
- PRKG1 [platelets] => PRKG1 {phosphorylated} [platelets] (catalysed by cGMP [platelets])
- PRKG1 {phosphorylated} [platelets] inhibits Ca2+ [platelets]
- Ca2+ [platelets] may activate platelet activation [platelets]
- Ca2+ [platelets] may activate platelet aggregation [platelets]
- platelet activation [platelets] may activate Src family tyrosine kinases [platelets]
- platelet activation [platelets] may activate ITGB1:ITGB2 [neutrophil] (PMID 21818701)
- RGS18:PTPN6:PPP1R9B [platelets] activates RGS18 {phosphorylated} [platelets] (catalysed by Src family tyrosine kinases [platelets])
- RGS18:PTPN6:PPP1R9B [platelets] activates PPP1R9B:PTPN6 [platelets] (catalysed by Src family tyrosine kinases [platelets])
- ITGB1:ITGB2 [neutrophil] may activate neutrophil extravasation
- TXA2 [secreted] => TBXA2R [platelets] (PMID 26635408)
- Heterotrimeric G proteins [platelets] activates GNA, group q [platelets] (stimulated by TBXA2R [platelets]; catalysed by YWHAG:RGS18 [platelets]; PMID 22234696)
- Heterotrimeric G proteins [platelets] activates GNB:GNG [platelets] (stimulated by TBXA2R [platelets]; catalysed by YWHAG:RGS18 [platelets]; PMID 22234696)
- GNA, group q [platelets] => PLCB1 [platelets] (PMID 26635408, 22234696)
- PIP2 [platelets] activates IP3 [platelets] (catalysed by PLCB1 [platelets]; PMID 1411571)
- PIP2 [platelets] activates DAG [platelets] (catalysed by PLCB1 [platelets]; PMID 1411571)
- IP3 [platelets] activates Ca2+ [platelets] (PMID 7511641)
- DAG [platelets] may activate Src family tyrosine kinases [platelets]
- Thrombin => TBXA2R [platelets] (PMID 26635408)
- PGI2 [endothelialcell] => PGI2 [secreted] (transport)
- PGI2 [secreted] => PTGIR [platelets] (PMID 26635408)
- Heterotrimeric G proteins [platelets] activates GNA, group s [platelets] (stimulated by PTGIR [platelets]; PMID 26635408)
- Heterotrimeric G proteins [platelets] activates GNB:GNG [platelets] (stimulated by PTGIR [platelets]; PMID 26635408)
- GNA, group s [platelets] => ADCY [platelets]
- ATP [platelets] => cyclic AMP [platelets] (catalysed by ADCY [platelets]; PMID 26635408)
- PRKACA [platelets] => PRKACA {phosphorylated} [platelets] (catalysed by cyclic AMP [platelets])
- PRKACA {phosphorylated} [platelets] inhibits Ca2+ [platelets]
- SB202190 inhibits p38mapk cascade (PMID 15845648, 11749383)
- SB203580 inhibits p38mapk cascade (PMID 15845648, 11749383)
- GTP [platelets] => cGMP [platelets] (catalysed by GUCY1:NO [cytosol]; PMID 11433215)
- PRKG2 [platelets] => PRKG2 {phosphorylated} [platelets] (catalysed by cGMP [platelets])
- PRKG2 {phosphorylated} [platelets] inhibits Ca2+ [platelets]

Genes: TNF, PLCB1, YWHAG, RGS18, PRKG1, PRKACA, PRKG2, GUCY1A1, GUCY1A2, GUCY1B1, GUCY1B2, PPP1R9B, PTPN6, ITGB1, ITGB2

Small molecules and drugs: NO, PGI2, TXA2, Thrombin, ATP, cyclic AMP, DAG, IP3, SB202190, SB203580, PIP2, Ca2+, GTP, cGMP

Outcomes and processes: neutrophil extravasation, platelet activation, platelet aggregation, p38mapk cascade